SynGO synapse annotation of Insyn2a
Organism: Mus musculus
Type: Gene Ontology causal activity model
Rationale: Figure 3d: InSyn2 coimmunoprecipitates with gephyrin (GPHN) when coexpressed in human embryonic kidney 293 (HEK293) cells. Figure S4: depletion of InSyn2 leads to significant reduction in mIPSC frequency (i.e. abnormal synaptic inhibition). Analogous to main Figure 4 which demonstrated a similar effect for InSyn1. We annotate against a more generic ontology term for now as the exact role of InSyn2 in the inhibitory postsynapse remains unclear. Authors suggest a potential mechanism for InSyn1 but do not discuss InSyn2, although similar speculation applies: "The mechanism of reduced mIPSC frequency for InSyn1 is likely through the disruption of the ability of InSyn1 to form complexes with both gephyrin and the dystrophin complex at the iPSD. Loss of dystrophin might also lead to a secondary trans-synaptic effect on presynaptic release probability through its ability to bind neurexins (22, 23).". Experimental description: M&M: "GABAAR-mediated miniature inhibitory postsynaptic currents (mIPSCs) were recorded from CA1 pyramidal cells in hippocampal slices that were biolistically transfected with GFP, spCas9, and validated InSyn1 guide RNA (gRNA) (Fig. 4B)." M&M: "HA-InSyn2 (NM_001143802)" -->> confirms selected uniprot record

Annotated activities:
1. activity of Insyn2a [PMID 27609886]
   part of: chemical synaptic transmission, postsynaptic (occurs in GABA-ergic synapse (part of hippocampal formation)) [PMID 27609886]

Gene products: Insyn2a